# NRP1-PLGF-2 complex

Organism: Homo sapiens
Source: CORUM
Cell line: HUVEC cells
Purification: anti bait coimmunoprecipitation; cross-linking study
Reference: PMID 9712843

PlGF-2 binds to the coreceptor neuroplin-1 (NRP1) in a heparin-dependent manner and binding to NRP1 may potentiate the binding of PlGF-2 to the FLT1 receptor. VEGF165, but not VEGF121, inhibit the binding of PlGF-2 to NRP1 (PMID: 9712843). Activation of NRP1 by PlGF-2 contributes to melanoma aggressiveness and represents a potential compensatory pro-angiogenic mechanism that may contribute to the resistance to therapies targeting VEGF-A (PMID: 26846845). PlGF-2 is a isoform of PGF that is present in early (8 week) placenta.

Subunits (2):
- NRP1 (neuropilin 1): Neuropilin-1
- PGF (placental growth factor): Placenta growth factor

Synonyms: NRP1-PGF-isoform2 complex
Functions: regulation of cell growth; cell surface receptor protein tyrosine kinase signaling pathway; heparin binding; vascular endothelial growth factor signaling pathway; vascular endothelial growth factor receptor signaling pathway
